# BKI1, BRI1 kinase inhibitor 1 (Arabidopsis thaliana)

Lipid-related gene in the LIPID MAPS Proteome Database (LMP009959). Gene ID 834284. UniProt Q9FMZ0.

Synonyms: BRI1 kinase inhibitor 1; MJB21.13; MJB21_13
Alternate names: BRI1 kinase inhibitor 1
Function: Negative regulator of brassinosteroid signaling. When associated to the membrane, limits the interaction of BRI1 with BAK1 by binding to the kinase-inactive form of BRI1. {ECO:0000269 PubMed:16857903}.
Ptm: Phosphorylated on Tyr-211 in response to brassinosteroid perception, leading to its inactivation: once phosphorylated, displaced into the cytosol where it is inactive. {ECO:0000269 PubMed:16857903, ECO:0000269 PubMed:21289069}.
Subcellular Location: Cell membrane {ECO:0000269 PubMed:21289069}. Cytoplasm {ECO:0000269 PubMed:21289069}. Note=Once phosphorylated following brassinosteroid treatment, displaced from the plasma membrane into the cytosol where it is inactive.
Subunit: Interacts (via C-terminus) with BRI1 (via kinase domain). {ECO:0000269 PubMed:16857903}.
Tissue Specificity: Expressed in leaves, petioles, shoot apices, hypocotyls, roots and flowers. {ECO:0000269 PubMed:16857903}.
KEGG pathways: Plant hormone signal transduction
GO function: protein heterodimerization activity (IPI)
GO process: brassinosteroid mediated signaling pathway (IEA); lipid metabolic process (IEA); negative regulation of brassinosteroid biosynthetic process (IMP)
GO component: cytosol (IDA); plasma membrane (IDA)